# MMP-9 (Matrix metalloproteinase-9, MMP9, UniProt P14780)

Organism: Homo sapiens
EC: 3.4.24.35

## Reactions it takes part in
TGF-beta receptor type-1 + Vinculin => MMP-9
TGF-β + Vinculin => MMP-9
TGF-beta receptor type-1 => MMP-9
TGF-beta receptor type-1 + Vinculin + E-Cadherin => MMP-9 + Vimentin + E-Cadherin
TGF-beta receptor type-1 + Vinculin + E-Cadherin => MMP-9 + Vimentin; catalysed by 	 3,4-dihydroxy 2-butanone 4-phosphate synthase
TGF-beta receptor type-1 + Vinculin + E-Cadherin => MMP-9 + Vimentin

## Function
May play an essential role in local proteolysis of the extracellular matrix and in leukocyte migration. Could play a role in bone osteoclastic resorption. Cleaves KiSS1 at a Gly-|-Leu bond. Cleaves type IV and type V collagen into large C-terminal three quarter fragments and shorter N-terminal one quarter fragments. Degrades fibronectin but not laminin or Pz-peptide